Protoporphyrin-IX biosynthesis in Coxiella burnetii (strain Dugway 5J108-111)

Class: Porphyrin-containing compound metabolism

Sub-pathway: 5-aminolevulinate from L-glutamyl-tRNA(Glu)
Step 1 of 2: Glutamyl-tRNA reductase, gene hemA (CBUD_2065), UniProt A9KGY4, EC 1.2.1.70
  (S)-4-amino-5-oxopentanoate + tRNA(Glu) + NADP(+) = L-glutamyl-tRNA(Glu) + NADPH + H(+) [RHEA:12344]
  Evidence for the pathway: by sequence model
Step 2 of 2: Glutamate-1-semialdehyde 2,1-aminomutase, gene hemL (CBUD_0113), UniProt A9KBA0, EC 5.4.3.8
  (S)-4-amino-5-oxopentanoate = 5-aminolevulinate [RHEA:14265]
  Cofactors: pyridoxal 5'-phosphate
  Location: Cytoplasm
  Evidence for the pathway: by sequence model

Sub-pathway: coproporphyrinogen-III from 5-aminolevulinate
Step 2 of 4: Porphobilinogen deaminase, gene hemC (CBUD_2170), UniProt A9KDC4, EC 2.5.1.61
  4 porphobilinogen + H2O = hydroxymethylbilane + 4 NH4(+) [RHEA:13185]
  Cofactors: dipyrromethane
  Function: Tetrapolymerization of the monopyrrole PBG into the hydroxymethylbilane pre-uroporphyrinogen in several discrete steps.
  Evidence for the pathway: by sequence model
Step 4 of 4: Uroporphyrinogen decarboxylase, gene hemE (CBUD_1818), UniProt A9KCZ5, EC 4.1.1.37
  uroporphyrinogen III + 4 H(+) = coproporphyrinogen III + 4 CO2 [RHEA:19865]
  Location: Cytoplasm
  Evidence for the pathway: by sequence model

Sub-pathway: protoporphyrinogen-IX from coproporphyrinogen-III (O2 route)
Step 1 of 1: Oxygen-dependent coproporphyrinogen-III oxidase, gene hemF (CBUD_0273), UniProt A9KC01, EC 1.3.3.3
  coproporphyrinogen III + O2 + 2 H(+) = protoporphyrinogen IX + 2 CO2 + 2 H2O [RHEA:18257]
  Cofactors: a divalent metal cation
  Location: Cytoplasm
  Function: Involved in the heme biosynthesis. Catalyzes the aerobic oxidative decarboxylation of propionate groups of rings A and B of coproporphyrinogen-III to yield the vinyl groups in protoporphyrinogen-IX.
  Evidence for the pathway: by sequence model
